EC 1.13.12.13: Oplophorus-luciferin 2-monooxygenase

Other names: Oplophorus luciferase
Class: Oxidoreductases (EC 1.-.-.-) > Acting on single donors with incorporation of molecular oxygen (oxygenases). The oxygen incorporated need not be derived from O2 (EC 1.13.-.-) > With incorporation of one atom of oxygen (internal monooxygenases or internal mixed function oxidases) (EC 1.13.12.-)
Reaction catalysed:
- coelenterazine + O2 = coelenteramide + hnu + CO2
Rhea reactions: coelenterazine + O2 = coelenteramide + hnu + CO2 (RHEA:20417)
Comments:
- The luciferase from the deep sea shrimp Oplophorus gracilirostris is a complex composed of more than one protein.
- The enzyme's specificity is quite broad, with both coelenterazine and bisdeoxycoelenterazine being good substrates.

Swiss-Prot proteins (1 in 1 organisms):
- Oplophorus gracilirostris (Luminous shrimp): Q9GV45
